Organism: Clostridium acetobutylicum ATCC 824
Source: RegPrecise 3
Regulator type: RNA regulatory element
Size: 1 genes in 1 operons
Method: comparative genomics reconstruction; positions are relative to the first gene's start codon

Regulated operons:
Operon proS
  Element: TAGTAAAACTGTGAT... at -206 (score 71.1)
  proS (CAC3178): Prolyl-tRNA synthetase (EC 6.1.1.15) ## Bacterial type

Regulon: T-box(Pro) regulon
Biological process: Amino acid metabolism
Effector: Pro-tRNA
Regulator family: RF00230
Regulog: T-box(Pro) - Clostridiaceae
